Reaction: (1R)-Hydroxy-(2R)-glutathionyl-1,2-dihydronaphthalene = H(+) + (1R,2S)-naphthalene 1,2-oxide + glutathione
Mass and charge balanced.
Compounds:
- (1R)-Hydroxy-(2R)-glutathionyl-1,2-dihydronaphthalene (MNXM1103737; chebi:33995), C20H25N3O7S, charge 0, SMILES N[C@@H](CCC(=O)N[C@@H](CS[C@@H]1C=CC2=CC=CC=C2[C@H]1O)C(=O)NCC(=O)O)C(=O)O
- H(+) (MNXM1; mnx:PROTON), H, charge 1, SMILES [H+]
- (1R,2S)-naphthalene 1,2-oxide (MNXM3390; chebi:33998), C10H8O, charge 0, SMILES C1=CC=C2C(=C1)C=C[C@@H]1O[C@H]21
- glutathione (MNXM490899; chebi:57925), C10H16N3O6S, charge -1, SMILES [NH3+][C@@H](CCC(=O)N[C@@H](CS)C(=O)NCC(=O)[O-])C(=O)[O-]

The same reaction in each source database:
- KEGG: (1R,2S)-Naphthalene 1,2-oxide + Glutathione <=> (1R)-Hydroxy-(2R)-glutathionyl-1,2-dihydronaphthalene
- ModelSEED: GSH + (1R,2S)-Naphthalene epoxide = (1R)-Hydroxy-(2R)-glutathionyl-1,2-dihydronaphthalene
- VMH: Reduced glutathione + naphthalene epoxide => h + (1R)-Hydroxy-(2R)-glutathionyl-1,2-dihydronaphthalene

Names: (1R)-hydroxy-(2R)-glutathionyl-1,2-dihydronaphthalene glutathione-lyase (epoxide-forming); R07002; glutathione transferase
EC numbers: 2.5.1.18 (glutathione transferase)
Source identifiers: KEGG R07002, ModelSEED rxn04809, VMH HMR_7003
MetaNetX MNXR110715
